RNPEP (Homo sapiens): relations recorded in Comparative Toxicogenomics Database
This database curates links between chemicals and genes. Its gene-to-gene pairs are inferred by rule, often only because both genes are linked to the same chemical, so the cited papers may not show a direct effect.

RNPEP controls consumption of 2-naphthylamine [PMID 11732752].
RNPEP has its expression controlled by ESR2 [PMID 20884965].
RNPEP has its state changed by ABCC1 [PMID 12018890, 23052202, 26598702]; AQP9 [PMID 15336539, 16968895, 19100828, 23563754, 25953102, 26598702]; CSF3 [PMID 22940758, 26598702]; SLC2A1 [PMID 17064664, 26598702].
RNPEP is affected by 2,2',4,4'-Tetrabromodiphenyl ether [PMID 31675489]; 4,4'-sulfonyldiphenol [PMID 31601247]; Arsenic Trioxide [PMID 25419056, 26598702]; Bisphenol B [PMID 34186270]; FR900359 [PMID 37730182]; N(alpha)-methyl-L-tryptophan [PMID 31054353]; Selenium [PMID 19244175]; acrolein [PMID 32699268]; all-trans-retinoic acid [PMID 33167477]; alpha-pinene [PMID 32699268]; benzo[a]pyrene [PMID 27901495]; bisphenol A [PMID 37567409]; bisphenol F [PMID 34186270]; cadmium dichloride [PMID 24527689]; cisplatin [PMID 27392435]; copper(II) sulfate [PMID 19549813]; cyclosporin A [PMID 20106945, 25562108]; diethylstilbestrol [PMID 36621641]; ethyl methanesulfonate [PMID 23649840]; fulvestrant [PMID 31601247]; genistein [PMID 20884965]; ivermectin [PMID 32959892]; methyl methanesulfonate [PMID 23649840]; ozone [PMID 32699268]; phenobarbital [PMID 19159669].
RNPEP is affected by polychlorobiphenyl [PMID 21334430]; temozolomide [PMID 31758290]; valproic acid [PMID 15901671, 29154799]; volatile organic compound [PMID 32699268].